Text mining of the figure suggests these Homo sapiens genes: STAT3, CD86, CGAS, CP, HMGB1, TNF, CD4, GPX4, CAT, IFNR, CD28

Caption: The mechanism of ferroptosis and immune cells interactions in PD and ALS. In PD (yellow and red arrows), due to iron deposition in dopamine neurons, ferroptosis occurs. (A) The ferroptotic neurons release HMGB1, which binds to the TLR4 receptor of microglia, activating NF-κB and inducing the release of pro-inflammatory factors. (B) IL-6 can activate the JAK/STAT3 pathway in astrocytes and promote the production of chemokines and hepcidin. (D) In addition, IL-6 and TNF-α could upregulate the expression of DMT1 in neurons, further promoting iron deposition. (C) Microglia can also act as antigen-presenting cells to activate T cells and promote their differentiation into Th1 and Th17 phenotypes, thereby amplifying the inflammatory response. In ALS (green and red arrows), because of the downregulation of neuronal system xc- and GPX4, intracellular ROS accumulation occurs, which subsequently triggers ferroptosis and mitochondrial damage. (A) The mtDNA released by mitochondrial damage can act on microglia and astrocytes, and through the cGAS/STING pathway, it upregulates NF-κB and promote neuroinflammation
Paper: Ferroptosis-immune crosstalk in CNS diseases: mechanisms and translational insights. Lili Li, et al. Front Immunol. 2026 Apr 30;17(NA). PMC13171374, F4
Pathway figure: Mechanism of ferroptosis and immune cells interactions in PD and ALS
